N-Glycan biosynthesis

ModelSEED model template for Gram-negative bacteria, version 7. Each reaction is followed by the functional roles that bring it into a model.

H2O + Dolichyl phosphate => Phosphate + H+ + Dolichol (rxn05912; conditional)
CTP + Dolichol => CDP + Dolichyl phosphate (rxn05920; conditional)
GDP-mannose + Dolichyl phosphate <=> GDP + Dolichyl phosphate D-mannose (rxn05918; conditional)